Equation: benzyl alcohol + benzoyl-CoA = benzyl benzoate + CoA
Participants:
- benzyl alcohol: CHEBI:17987; formula C7H8O, charge 0; SMILES OCc1ccccc1
- benzoyl-CoA [benzoyl-CoA(4−)]: CHEBI:57369; formula C28H36N7O17P3S, charge -4; SMILES CC(C)(COP(=O)([O-])OP(=O)([O-])OC[C@H]1O[C@@H](n2cnc3c(N)ncnc32)[C@H](O)[C@@H]1OP(=O)([O-])[O-])[C@@H](O)C(=O)NCCC(=O)NCCSC(=O)c1ccccc1
- benzyl benzoate: CHEBI:41237; formula C14H12O2, charge 0; SMILES O=C(OCc1ccccc1)c1ccccc1
- CoA [coenzyme A(4−)]: CHEBI:57287; formula C21H32N7O16P3S, charge -4; SMILES CC(C)(COP(=O)([O-])OP(=O)([O-])OC[C@H]1O[C@@H](n2cnc3c(N)ncnc32)[C@H](O)[C@@H]1OP(=O)([O-])[O-])[C@@H](O)C(=O)NCCC(=O)NCCS
Reaction SMILES (left to right): OCC1=CC=CC=C1.CC(C)(COP(=O)([O-])OP(=O)([O-])OC[C@H]1O[C@@H](N2C=NC3=C2N=CN=C3N)[C@H](O)[C@@H]1OP(=O)([O-])[O-])[C@@H](O)C(=O)NCCC(=O)NCCSC(=O)C1=CC=CC=C1>>O=C(OCC1=CC=CC=C1)C1=CC=CC=C1.CC(C)(COP(=O)([O-])OP(=O)([O-])OC[C@H]1O[C@@H](N2C=NC3=C2N=CN=C3N)[C@H](O)[C@@H]1OP(=O)([O-])[O-])[C@@H](O)C(=O)NCCC(=O)NCCS
Status: approved, chemically balanced.

Enzymes curated in Swiss-Prot (4 proteins, 4 organisms):
- Clarkia breweri (Fairy fans) (Eucharidium breweri): (Q8GT21; experimental; PMID:12226525)
- Nicotiana tabacum (Common tobacco): HSR201 (Q8GT20; experimental; PMID:12226525)
- Petunia hybrida (Petunia): BEBT1 (Q6E593; physiological direction left-to-right; experimental; PMID:15286288)
- Vitis labrusca (Concord grape): AMAT (Q3ZPN4; experimental; PMID:16262710)

Literature: PMID:15286288, PMID:12226525

Enzyme classification: EC 2.3.1.196, benzyl alcohol O-benzoyltransferase
Cross-references: MetaCyc RXN-6724; KEGG R09528
Rhea entry RHEA:30411.
